Epidermal Langerhans cells
Organism: Homo sapiens
Source: UniProt tissue, tissue

Members (4):
- ARHGAP45, CD1A, CD69, CLEC4A